Curated chemical-gene interactions, Comparative Toxicogenomics Database
Organism: Rattus norvegicus

Effects on cell and tissue processes:
- the compound affects regulation of diacylglycerol biosynthetic process, in Liver (PMID 24304662)
- the compound affects regulation of triglyceride biosynthetic process, in Liver (PMID 24304662)
- the compound affects regulation of very-low-density lipoprotein particle clearance, in Liver (PMID 24304662)
- the compound affects tricarboxylic acid cycle, in Liver (PMID 24304662)

Compound: 2,4-dinitrophenol methyl ether (MeSH C000590645)
